# Selenite + 4 Glutathione + 2 H+ <=> Selenodiglutathione + Glutathione disulfide + 3 H2O
KEGG reaction R09367

[Equation]
Selenite + 4 Glutathione + 2 H+ <=> Selenodiglutathione + Glutathione disulfide + 3 H2O

[Compounds]
H2O (C00001, H2O)
Glutathione (C00051, C10H17N3O6S)
H+ (C00080, H)
Glutathione disulfide (C00127, C20H32N6O12S2)
Selenite (C05684, SeO3)
Selenodiglutathione (C18870, C20H32N6O12S2Se)

[Substrate-product pairs]
Glutathione / Glutathione disulfide (RC00011)
Glutathione / Selenodiglutathione (RC02498)
Selenite / Selenodiglutathione (RC02999)

[Pathways]
Selenocompound metabolism (map00450)

[Comment]
spontaneous
